Curated chemical-gene interactions, Comparative Toxicogenomics Database
Organism: Canis lupus familiaris

Effects on cell and tissue processes:
- the compound affects cell growth, in Bone Marrow, Mesoderm, Enterocytes, Cells, Cultured (PMID 25976427)
- the compound affects cell growth, in Bone Marrow, Mesoderm, Stem Cells, Cells, Cultured (PMID 25976427)
- the compound results in decreased cell population proliferation, in Kidney Tubules, Proximal, Cells, Cultured (PMID 25458622)

Compound: Sorbose (MeSH D013013)
